Relations of Homo sapiens SLITRK5 in Comparative Toxicogenomics Database, through Pathway Commons
Pathway Commons computed the links between genes from records about chemicals. Many just mean that two genes share a chemical or a treatment in the cited papers.

SLITRK5 has its expression controlled by NOG [PMID 27188386]; TGFB1 [PMID 30165855].
SLITRK5 has its state changed by CXCL8 [PMID 25435355, 28238931]; HSPA1A [PMID 25435355, 31730894].
SLITRK5 is affected by 17beta-estradiol [PMID 30165855, 31614463]; Copper [PMID 20971185]; Licochalcone B [PMID 33647349]; N(alpha)-methyl-L-tryptophan [PMID 31054353]; N-methyl-4-phenylpyridinium [PMID 24810058]; Resveratrol [PMID 23557933]; S-(1,2-dichlorovinyl)-L-cysteine [PMID 35811015]; aflatoxin B1 [PMID 27153756, 30157460]; all-trans-retinoic acid [PMID 21934132]; aristolochic acid A [PMID 33212167]; arsenite(3-) [PMID 23974009]; benzo[a]pyrene [PMID 25435355, 27901495]; benzo[e]pyrene [PMID 30157460]; bis(2-ethylhexyl) phthalate [PMID 31163220]; butanal [PMID 26079696]; carbamazepine [PMID 22634333, 25979313]; cisplatin [PMID 27392435]; cyclosporin A [PMID 27989131]; cytarabine [PMID 19194470]; dorsomorphin [PMID 27188386]; ethylbenzene [PMID 33438815]; formaldehyde [PMID 27664576]; lipopolysaccharide [PMID 35811015]; methapyrilene [PMID 30157460]; methylmercury chloride [PMID 28001369].
SLITRK5 is affected by nickel atom [PMID 25583101]; silicon dioxide [PMID 25895662]; sodium arsenite [PMID 28589171, 34032870]; temozolomide [PMID 31758290]; toluene [PMID 33438815]; trichostatin A [PMID 24935251]; valproic acid [PMID 19101580, 23179753, 24935251, 25979313, 26272509, 27188386 and 1 more]; xylene [PMID 33438815].